Formaldehyde degradation in Halomonas elongata (strain ATCC 33173 / DSM 2581 / NBRC 15536 / NCIMB 2198 / 1H9)

Class: One-carbon metabolism

Sub-pathway: formate from formaldehyde (glutathione route)
Step 1 of 3: Putative glutathione-dependent formaldehyde-activating enzyme, gene HELO_2322, UniProt E1VBT6, EC 4.4.1.22
  S-(hydroxymethyl)glutathione = glutathione + formaldehyde [RHEA:22488]
  Cofactors: Zn(2+)
